Organism: Mus musculus
Source: PhosphoSitePlus regulatory sites

Modified sites with a known effect (2):
- S12 phosphorylation: ESPICPLsPLEADDL | function: activity, induced | PMID 33214136
- S73 phosphorylation: SVITDTLsPASSPSS | function: protein degradation; ubiquitination; activity, inhibited | process: transcription, inhibited | PMID 27738106; 28096081

Protein: Ppara (peroxisome proliferator activated receptor alpha)
Protein type: DNA-binding; Nuclear receptor; UBIQUITIN LIGASE
UniProt: P23204
